Peptidoglycan glycosyltransferase (EC 2.4.1.129): catalytic mechanism

Bacterial peptidoglycan glycosyltransferases (PGT) catalyse the polymerization of peptidoglycan (lipid II) into linear glycan chains, which is an essential part of peptidoglycan biosynthesis. It uses lipid II precursors to synthesize glycan chains of the peptidoglycan, the polymeric layer in the cell wall of bacteria. PGT inhibition leads to bacterial cell wall lysis, making it an important topic of research.
Reference protein: Monofunctional glycosyltransferase, mgt (Q99T05) of Staphylococcus aureus (strain Mu50 / ATCC 700699)
Reaction: [GlcNAc-(1->4)-Mur2Ac(oyl-L-Ala-gamma-D-Glu-L-Lys-D-Ala-D-Ala)]n-diphospho-ditrans,polycis-undecaprenol polyanion (CHEBI:78435) + lipid II(3-) (CHEBI:60033) => ditrans,polycis-undecaprenyl diphosphate(3-) (CHEBI:58405) +  (CHEBI:X00676) + hydron (CHEBI:15378)

Mechanism proposal 1 (rating 3 of 3): Peptidoglycan glycosyltransferases polymerize the glycan chain or lipid II chain of the bacterial peptidoglycan. A magnesium ion in the enzyme's active site stabilizes the diphosphate of the lipid II donor molecule, while the catalytic residues Ser132, Gln136, and Gly131 act as metal ligands for the magnesium ion. This polymerization is an SN2 nucleophilic reaction catalysed by Glu100.
Step 1. SN2 nucleophilic attack by the polysaccharide strand at the donor site to the acceptor polysaccharide strand, assisted by Glu100 forming a lipid II linkage.
Chemical components: overall reactant used, proton transfer, overall product formed, bimolecular nucleophilic substitution
References: The role of the jaw subdomain of peptidoglycan glycosyltransferases for lipid II polymerization. (PMID:30046666); A Computational and Modeling Study of the Reaction Mechanism of Staphylococcus aureus Monoglycosyltransferase Reveals New Insights on the GT51 Family of Enzymes. (PMID:32786224); Peptidoglycan glycosyltransferase substrate mimics as templates for the design of new antibacterial drugs. (PMID:23543824)

Mechanism proposal 2 (rating 2 of 3): Peptidoglycan glycosyltransferases polymerise the glycan chain or lipid II chain of the bacterial peptidoglycan. Magnesium ion found in the enzyme's active site and stabilizes the diphosphate of the lipid II donor molecule, while the catalytic residues Ser132, Gln136 and Gly131 act as metal ligands for the magnesium ion. This polymerisation is a SN1 reaction and it is less favourable than the SN2 reaction, as shown by QM/MM calculations.
Step 1. Nucleophilic attack by Glu10, leaving group departs.
Step 2. The departed leaving group of the donor molecule deprotonates the acceptor molecule, which in turn carries out a nucleophilic attack (SN1) on the sugar part of the donor molecule.
Chemical components: overall product formed, bimolecular nucleophilic substitution
References: A Computational and Modeling Study of the Reaction Mechanism of Staphylococcus aureus Monoglycosyltransferase Reveals New Insights on the GT51 Family of Enzymes. (PMID:32786224); doi:10.2210/pdb3vmt/pdb; The role of the jaw subdomain of peptidoglycan glycosyltransferases for lipid II polymerization. (PMID:30046666)

Catalytic residues:
- Glu100 (Glu100 in PDB 3vmt chain A, CATH 1.10.3810.10): activator, nucleophile
- Ser132 (Ser132 in PDB 3vmt chain A, CATH 1.10.3810.10): metal ligand
- Gln136 (Gln136 in PDB 3vmt chain A, CATH 1.10.3810.10): metal ligand
- Gly131 (Gly131 in PDB 3vmt chain A, CATH 1.10.3810.10), main-C: metal ligand
